9-hydroxy-octadecanoic acid (cpd33042) in ModelSEED biochemistry

formula C18H35O3, charge -1, mass 299.473; SMILES CCCCCCCCCC(O)CCCCCCCC(=O)[O-]; InChIKey RKHXDCVAPIMDMG-UHFFFAOYSA-M

Synonyms: 9-hydroxy-octadecanoate; 9-hydroxyoctadecanoate; 9-hydroxystearate; 9-hydroxystearic acid; DL-9-hydroxy stearic acid

MetaCyc CPD-14906; ChEBI 136286

Formed in:
- H2O + 9-(9Z-octadecenoyloxy)-octadecanoate => H+ + Oleate + 9-hydroxy-octadecanoic acid (rxn53244)
- H2O + 9-hexadecanoyloxy-octadecanoate => H+ + Palmitate + 9-hydroxy-octadecanoic acid (rxn53245)
- H2O + 9-(9Z-hexadecenoyloxy)-octadecanoate => H+ + Palmitoleic acid + 9-hydroxy-octadecanoic acid (rxn53249)
- H2O + 9-octadecanoyloxy-octadecanoate => H+ + ocdca + 9-hydroxy-octadecanoic acid (rxn53256)